Smchd1: innate immunity interactions
Curated in InnateDB. Organism: Mus musculus.

- Eed interacts with Smchd1 (physical association). coimmunoprecipitation, stem cell, embryo, PMID 24457600; affinity chromatography technology, PMID 24457600